Probable 4-deoxy-4-formamido-L-arabinose-phosphoundecaprenol deformylase ArnD (arnD, b2256, UniProt P76472)

Organism: Escherichia coli K-12 MG1655
EC: 3.5.1.n3
Location: Cytoplasmic
General function: Involved in hydrolase activity, acting on carbon-nitrogen (but not peptide) bonds, in linear amides
Specific function: Catalyzes the deformylation of 4-deoxy-4-formamido-L- arabinose-phosphoundecaprenol to 4-amino-4-deoxy-L-arabinose- phosphoundecaprenol. The modified arabinose is attached to lipid A and is required for resistance to polymyxin and cationic antimicrobial peptides (Probable)

Pathways
Amino sugar and nucleotide sugar metabolism (ec00520)

Reactions
4-deoxy-4-formamido-beta-L-arabinose di-trans,poly-cis-undecaprenyl phosphate + Water => 4-amino-4-deoxy-alpha-L-arabinose di-trans,poly-cis-undecaprenyl phosphate + Formic acid

Metabolites
Formic acid; undecaprenyl phosphate-4-amino-4-deoxy-L-arabinose; Undecaprenyl phosphate-4-amino-4-formyl-L-arabinose; Water

Gene Ontology
Function: catalytic activity; hydrolase activity; hydrolase activity, acting on carbon-nitrogen (but not peptide) bonds
Process: carbohydrate metabolic process; metabolic process; primary metabolic process

References
PMID 9278503, PMID 15695810, PMID 16738553, PMID 17928292